2-furoate---CoA ligase
EC 6.2.1.31
Class: Ligases > Forming carbon-sulfur bonds > Acid-thiol ligases
Systematic name: 2-furoate:CoA ligase (AMP-forming)
Also called: 2-furoyl coenzyme A synthetase

Reaction
ATP + 2-furoate + CoA = AMP + diphosphate + 2-furoyl-CoA

Reactions in KEGG
ATP + 2-Furoate + CoA <=> AMP + Diphosphate + 2-Furoyl-CoA (R02986)

Substrates
ATP; 2-furoate; CoA

Products
AMP; diphosphate; 2-furoyl-CoA

Pathways
Furfural degradation (map00365)
Metabolic pathways (map01100)
Microbial metabolism in diverse environments (map01120)

Orthologs
2-furoate---CoA ligase (hmfD, K16876)

History
EC 6.2.1.31 created 1992

References
Koenig K and Andreesen JR. Molybdenum Involvement in Aerobic Degradation of 2-Furoic Acid by Pseudomonas putida Fu1. Appl Environ Microbiol 55:1829-1834 (1989) PMID:16347977
